Organism: Staphylococcus carnosus (strain TM300)

Sub-pathway: UMP from uracil
Step 1 of 1: Uracil phosphoribosyltransferase, gene upp (Sca_1615), UniProt B9DMF2, EC 2.4.2.9
  UMP + diphosphate = 5-phospho-alpha-D-ribose 1-diphosphate + uracil [RHEA:13017]
  Cofactors: Mg(2+)
  Regulation: Allosterically activated by GTP.
  Function: Catalyzes the conversion of uracil and 5-phospho-alpha-D-ribose 1-diphosphate (PRPP) to UMP and diphosphate.
  Evidence for the pathway: by sequence model

Sub-pathway: UMP from uridine
Step 1 of 1: Uridine kinase, gene udk (Sca_1223), UniProt B9DNJ4, EC 2.7.1.48
  uridine + ATP = UMP + ADP + H(+) [RHEA:16825]
  cytidine + ATP = CMP + ADP + H(+) [RHEA:24674]
  Location: Cytoplasm
  Evidence for the pathway: by sequence model

Pathway: UMP biosynthesis via salvage pathway (pyrimidine metabolism) in Staphylococcus carnosus (strain TM300).
